cka-2, Protein CKA-2 (Caenorhabditis elegans)

Lipid-related gene in the LIPID MAPS Proteome Database (LMP007811). Gene ID 180703. UniProt Q22942, Q2XN11.

Synonyms: CELE_C52B9.1
GO function: choline kinase activity (IDA); metal ion binding (IEA)
GO process: CDP-choline pathway (IDA)
Domains: Protein kinase-like domain